Ssc5d (MGI:MGI:3606211)
GO-CAM causal activity model. Organism: Mus musculus.

Annotated activities:
- Ssc5d acts causally upstream of or within regulation of interleukin-8 production [direct assay: PMID 21217009]
- Ssc5d acts causally upstream of or within defense response [direct assay: PMID 21217009]
- Ssc5d has protein binding; input Lgals1 [physical interaction: PMID 21217009]